Ortholog: OTU domain-containing protein 1
KEGG ortholog K13716
Symbol: OTUD1
EC: 3.4.19.12

## Functional classification
- KEGG Orthology (KO) > Brite Hierarchies > Protein families: metabolism > Peptidases and inhibitors
- Enzymes > 3. Hydrolases > 3.4  Acting on peptide bonds (peptidases) > 3.4.19  Omega peptidases > 3.4.19.12  ubiquitinyl hydrolase 1
- Peptidases and inhibitors > Cysteine peptidases > Family C85

## Genes in model organisms
- Homo sapiens (human): OTUD1
- Mus musculus (house mouse): Otud1
- Rattus norvegicus (rat): Otud1
- Danio rerio (zebrafish): otud1

## Cross-references
- GO: 0004843

## References
- Cozier YC et al. Fine-mapping in African-American women confirms the importance of the 10p12 locus to sarcoidosis. Genes Immun 13:573-8 (2012) doi:10.1038/gene.2012.42
- Mevissen TE et al. OTU deubiquitinases reveal mechanisms of linkage specificity and enable ubiquitin chain restriction analysis. Cell 154:169-84 (2013) doi:10.1016/j.cell.2013.05.046
